Ortholog: methylornithine synthase
KEGG ortholog K16180
Symbol: pylB
EC: 5.4.99.58

## Reactions catalysed
L-Lysine <=> (2R,3R)-3-Methylornithine (R10010)

## Pathways
Lysine biosynthesis (map00300)
Metabolic pathways (map01100)
Microbial metabolism in diverse environments (map01120)

## Functional classification
Enzymes > 5. Isomerases > 5.4  Intramolecular transferases > 5.4.99  Transferring other groups > 5.4.99.58  methylornithine synthase

## Cross-references
COG: COG0502

## References
Gaston MA et al. Functional context, biosynthesis, and genetic encoding of pyrrolysine. Curr Opin Microbiol 14:342-9 (2011) doi:10.1016/j.mib.2011.04.001
